# IRGM mutation
KEGG variant 345611v1, Homo sapiens
Type: Loss of function
Gene: IRGM  immunity related GTPase M

Variations
* mutations; OmimVar: 608212

Networks
* NLR signaling (nt06521)

Diseases
* Inflammatory bowel disease (IBD) (H01227)

References
* Mehto S et al. The Crohn's Disease Risk Factor IRGM Limits NLRP3 Inflammasome Activation by Impeding Its Assembly and by Mediating Its Selective Autophagy. Mol Cell 73:429-445.e7 (2019) PMID:30612879
* Kim S et al. Roles of Autophagy-Related Genes in the Pathogenesis of Inflammatory Bowel Disease. Cells 8:E77 (2019) PMID:30669622
